Disease: Muenke syndrome
KEGG disease H01990
Also called: Muenke craniosynostosis
Category: Congenital malformation

Muenke syndrome is an autosomal dominant disorder characterized by coronal suture craniosynostosis, hearing loss, developmental delay, carpal and tarsal fusions, and the presence of the mutation P250R in FGFR3 gene.

Genes:
FGFR3 (fibroblast growth factor receptor 3)

Parent group:
Syndromic craniosynostoses

Classification:
Human diseases > Congenital malformations > Other congenital malformations
Human diseases in ICD-11 classification > 20 Developmental anomalies > Multiple developmental anomalies or syndromes > LD24  Syndromes with skeletal anomalies as a major feature

Cross-references:
ICD-11: LD24.GY
ICD-10: Q87.0
MeSH: C537369
OMIM: 602849

References:
Doherty ES et al. Muenke syndrome (FGFR3-related craniosynostosis): expansion of the phenotype and review of the literature. Am J Med Genet A 143A:3204-15 (2007) doi:10.1002/ajmg.a.32078
Golla A et al. Phenotypic expression of the fibroblast growth factor receptor 3 (FGFR3) mutation P250R in a large craniosynostosis family. J Med Genet 34:683-4 (1997) PMID:9279764
